Pathway: L-homocysteine biosynthesis
Organism: Sulfurisphaera tokodaii (strain DSM 16993 / JCM 10545 / NBRC 100140 / 7) (Sulfolobus tokodaii)

Class: Amino-acid biosynthesis

Sub-pathway: L-homocysteine from S-adenosyl-L-homocysteine
Step 1 of 1: Adenosylhomocysteinase, gene ahcY (STK_03420), UniProt Q975T0, EC 3.13.2.1
  S-adenosyl-L-homocysteine + H2O = L-homocysteine + adenosine [RHEA:21708]
  Cofactors: NAD(+)
  Location: Cytoplasm
  Function: May play a key role in the regulation of the intracellular concentration of adenosylhomocysteine.
  Evidence for the pathway: by sequence model
